MNXR180788: phospholipid: diacylglycerol acyltransferase (18:1(9Z))

Reaction: 1,2-Diacyl-sn-glycerol (1-hexadecanoyl,2-(11Z)-octadecenoyl, 16:0/18:1(11Z)) (MNXM145578) + 1-(11Z)-octadecenoyl,2-(9Z)-octadecenoyl-sn-glycerol 3-phosphate (MNXM145677) = Triacylglycerol (16:0/18:1(11Z)/18:1(9Z)) (MNXM728648) + 1-octadec-11-enoyl-sn-glycerol 3-phosphate (MNXM732146)
Not balanced or not checked.

The same reaction in each source database:
- ModelSEED rxn35028 (phospholipid: diacylglycerol acyltransferase (18:1(9Z)); R_PLDAGAT16018111Z1819Z3): 1,2-Diacyl-sn-glycerol (1-hexadecanoyl,2-(11Z)-octadecenoyl, 16:0/18:1(11Z)) + 1-(11Z)-octadecenoyl,2-(9Z)-octadecenoyl-sn-glycerol 3-phosphate = 1-octadec-11-enoyl-sn-glycerol 3-phosphate + Triacylglycerol (16:0/18:1(11Z)/18:1(9Z))
